MNXR134451: R04524

Reaction: 5-hydroxy-6-methylpyridine-3,4-dicarboxylate = 5-formyl-3-hydroxy-2-methylpyridine-4-carboxylate
Not balanced or not checked.
Compounds:
- 5-hydroxy-6-methylpyridine-3,4-dicarboxylate (MNXM3187; chebi:77620), C8H5NO5, charge -2, SMILES CC1=C([O-])C(C(=O)[O-])=C(C(=O)[O-])C=[NH+]1
- 5-formyl-3-hydroxy-2-methylpyridine-4-carboxylate (MNXM35254; chebi:140633), C8H6NO4, charge -1, SMILES CC1=NC=C(C=O)C(C(=O)[O-])=C1O

The same reaction in each source database:
- ModelSEED rxn03118 (R04524): 3-Hydroxy-2-methylpyridine-4,5-dicarboxylate = 5-Formyl-3-hydroxy-2-methylpyridine-4-carboxylate
